Complex: Respiratory chain supercomplex (complex I, III, IV), mitochondrial, heart
Organism: Bos taurus
Source: CORUM 5.0

Subunits:
COX4I1
COX5A
COX5B
COX6A1
COX6B1
COX6C
COX7A2
COX7B
COX7C
COX8B
CYC1
MT-CO1
MT-CO2
MT-CO3
MT-CYB
MT-ND1
MT-ND2
MT-ND3
MT-ND4
MT-ND4L
MT-ND5
MT-ND6
NDUFA1
NDUFA10
NDUFA11
NDUFA12
NDUFA13
NDUFA2
NDUFA3
NDUFA4
NDUFA5
NDUFA6
NDUFA7
NDUFA8
NDUFA9
NDUFAB1
NDUFB1
NDUFB10
NDUFB11
NDUFB2
NDUFB3
NDUFB4
NDUFB5
NDUFB6
NDUFB7
NDUFB8
NDUFB9
NDUFC1
NDUFC2
NDUFS1
NDUFS2
NDUFS3
NDUFS4
NDUFS5
NDUFS6
NDUFS7
NDUFS8
NDUFV1
NDUFV2
NDUFV3
UQCR10
UQCR11
UQCRB
UQCRC1
UQCRC2
UQCRFS1
UQCRH
UQCRQ